Carotenoid metabolic pathway in WP and ZS11 petals
Comparative transcriptomic and metabolomic analyses of carotenoid biosynthesis reveal the basis of white petal color in Brassica napus. Ledong Jia, et al. Planta. 2021;253(1):8. PMC7778631, F4

Diagram of the carotenoid metabolic pathway in WP and ZS11 petals. G1, G2, G3 and G4 indicate the four comparison groups: WB5P vs. YB5P, WB7P vs. YB8P, WS1P vs. YS1P and WS3P vs. YS3P, respectively. Fold changes (the mean of the three biological repeats for each sample) shown in color, yellow–red, gray and blue boxes indicate up-regulation, no obvious change and down-regulation of expression of the genes encoding these enzymes, respectively. Eighty-six carotenoid metabolism genes were identified in the B. napus genome, and the transcript levels are shown in Supplementary Fig. S4

Candidate Homo sapiens genes, from OCR of the figure and alias matching: LPL, SLC7A7, PHLDA2, RUNX2, SLC26A4, NKX2-1
